Tetraacyldisaccharide 4'-kinase (lpxK, b0915, UniProt P27300); also called Lipid A 4'-kinase

Organism: Escherichia coli K-12 MG1655
EC: 2.7.1.130
General function: Involved in ATP binding
Specific function: Transfers the gamma-phosphate of ATP to the 4'-position of a tetraacyldisaccharide 1-phosphate intermediate (termed DS-1- P) to form tetraacyldisaccharide 1,4'-bis-phosphate (lipid IVA)

Reactions:
(2-N,3-O-bis(3-hydroxytetradecanoyl)-beta-D-glucosaminyl)-(1->6)-(2-N,3-O-bis(3-hydroxytetradecanoyl)-beta-D-glucosaminyl phosphate) + Adenosine triphosphate => Adenosine diphosphate + Hydrogen ion + (2-N,3-O-bis(3-Hydroxytetradecanoyl)-4-O-phosphono-beta-D-glucosaminyl)-(1->6)-(2-N,3-O-bis(3-hydroxytetradecanoyl)-beta-D-glucosaminyl phosphate) + ADP

Metabolites:
(2-N,3-O-bis(3-Hydroxytetradecanoyl)-4-O-phosphono-beta-D-glucosaminyl)-(1->6)-(2-N,3-O-bis(3-hydroxytetradecanoyl)-beta-D-glucosaminyl phosphate); 2,3,2',3'-Tetrakis(3-hydroxytetradecanoyl)-D-glucosaminyl-1,6-beta-D-glucosamine 1-phosphate; 2,3,2'3'-Tetrakis(3-hydroxytetradecanoyl)-D-glucosaminyl-1,6-beta-D-glucosamine 1,4'-bisphosphate; 2,3,2'3'-Tetrakis(beta-hydroxymyristoyl)-D-glucosaminyl-1,6-beta-D-glucosamine 1,4'-bisphosphate; Adenosine triphosphate; ADP; Hydrogen ion

Gene Ontology:
Function: adenyl nucleotide binding; adenyl ribonucleotide binding; ATP binding; binding; catalytic activity; kinase activity; nucleoside binding; purine nucleoside binding; tetraacyldisaccharide 4'-kinase activity; transferase activity; transferase activity, transferring phosphorus-containing groups
Process: lipid A biosynthetic process; metabolic process; organophosphate metabolic process; phospholipid biosynthetic process; phospholipid metabolic process

References:
PMID 9278503, PMID 9268317, PMID 9575203, PMID 16738553, PMID 8094880, PMID 8905232